# MYLK4
Organism: Homo sapiens

Complexes listed under this subunit:
- MYLK4 x2 [PDB, hu.MAP2; PDB:2x4f]